DPH2 (SGD:S000001674)
GO-CAM causal activity model. Organism: Saccharomyces cerevisiae S288C.

Annotated activities:
- DPH2 acts in protein histidyl modification to diphthamide [mutant phenotype: PMID 8406038]
- DPH2 has no recorded molecular function [no data found: GO_REF:0000015]
Other statements:
- DPH2 (located in cytoplasm) [high throughput direct assay: PMID 14562095]